Reaction: NADH + 4 CO2 + 4 a reduced ferredoxin [iron-sulfur] cluster + 3 ATP + a quinol + NADPH = diphosphate + Quinone + 4 an oxidized ferredoxin [iron-sulfur] cluster + 2 ADP + oxaloacetate + NADP(+) + AMP + NAD(+) + 2 phosphate
Not balanced or not checked.
Compounds:
- NADH (MNXM10; chebi:57945), C21H27N7O14P2, charge -2, SMILES NC(=O)C1=CN([C@@H]2O[C@H](COP(=O)([O-])OP(=O)([O-])OC[C@H]3O[C@@H](N4C=NC5=C4N=CN=C5N)[C@H](O)[C@@H]3O)[C@@H](O)[C@H]2O)C=CC1
- CO2 (MNXM13; chebi:16526), CO2, charge 0, SMILES O=C=O
- a reduced ferredoxin [iron-sulfur] cluster (MNXM169; metacycM:Reduced-ferredoxins), Fe2S2*8, charge 1, SMILES [*][*][Fe+2]1([*][*])[S-2][Fe+3]([*][*])([*][*])[S-2]1
- ATP (MNXM3; chebi:30616), C10H12N5O13P3, charge -4, SMILES NC1=NC=NC2=C1N=CN2[C@@H]1O[C@H](COP(=O)([O-])OP(=O)([O-])OP(=O)([O-])[O-])[C@@H](O)[C@H]1O
- a quinol (MNXM4100; metacycM:Reduced-Quinones), C6H2O2*4, charge 0, SMILES [*]C1=C([*])C(O)=C([*])C([*])=C1O
- NADPH (MNXM738702; chebi:57783), C21H26N7O17P3, charge -4, SMILES NC(=O)C1=CN([C@@H]2O[C@H](COP(=O)([O-])OP(=O)([O-])OC[C@H]3O[C@@H](N4C=NC5=C4N=CN=C5N)[C@H](OP(=O)([O-])[O-])[C@@H]3O)[C@@H](O)[C@H]2O)C=CC1
- diphosphate (MNXM11; chebi:33019), HO7P2, charge -3, SMILES [H]OP(=O)([O-])OP(=O)([O-])[O-]
- Quinone (MNXM1776; keggC:C15602)
- an oxidized ferredoxin [iron-sulfur] cluster (MNXM178; metacycM:Oxidized-ferredoxins), Fe2S2*8, charge 2, SMILES [*][*][Fe+3]1([*][*])[S-2][Fe+3]([*][*])([*][*])[S-2]1
- ADP (MNXM40333; chebi:456216), C10H12N5O10P2, charge -3, SMILES NC1=NC=NC2=C1N=CN2[C@@H]1O[C@H](COP(=O)([O-])OP(=O)([O-])[O-])[C@@H](O)[C@H]1O
- oxaloacetate (MNXM46; chebi:16452), C4H2O5, charge -2, SMILES O=C([O-])CC(=O)C(=O)[O-]
- NADP(+) (MNXM5; chebi:58349), C21H25N7O17P3, charge -3, SMILES NC(=O)C1=CC=C[N+]([C@@H]2O[C@H](COP(=O)([O-])OP(=O)([O-])OC[C@H]3O[C@@H](N4C=NC5=C4N=CN=C5N)[C@H](OP(=O)([O-])[O-])[C@@H]3O)[C@@H](O)[C@H]2O)=C1
- AMP (MNXM728294; chebi:456215), C10H12N5O7P, charge -2, SMILES NC1=NC=NC2=C1N=CN2[C@@H]1O[C@H](COP(=O)([O-])[O-])[C@@H](O)[C@H]1O
- NAD(+) (MNXM8; chebi:57540), C21H26N7O14P2, charge -1, SMILES NC(=O)C1=CC=C[N+]([C@@H]2O[C@H](COP(=O)([O-])OP(=O)([O-])OC[C@H]3O[C@@H](N4C=NC5=C4N=CN=C5N)[C@H](O)[C@@H]3O)[C@@H](O)[C@H]2O)=C1
- phosphate (MNXM9; chebi:43474), HO4P, charge -2, SMILES [H]OP(=O)([O-])[O-]

The same reaction in each source database:
- KEGG: 3 ATP + NADPH + 4 CO2 + NADH + 4 Reduced ferredoxin + Hydroquinone + 6 H+ <=> 2 ADP + AMP + NADP+ + Oxaloacetate + 2 Orthophosphate + Diphosphate + NAD+ + 4 Oxidized ferredoxin + Quinone

Names: reductive citrate cycle

Source identifiers: KEGG R13207
MetaNetX MNXR199231
